EC 1.1.1.23: histidinol dehydrogenase

Reaction catalysed:
- L-histidinol + 2 NAD(+) + H2O = L-histidine + 2 NADH + 3 H(+)
Comments:
- Also oxidizes L-histidinal.
- The Neurospora enzyme also catalyzes the reactions of EC 3.5.4.19 and EC 3.6.1.31.
Class: Oxidoreductases (EC 1.-.-.-) > Acting on the CH-OH group of donors (EC 1.1.-.-) > With NAD(+) or NADP(+) as acceptor (EC 1.1.1.-)
Rhea reactions: L-histidinol + 2 NAD(+) + H2O = L-histidine + 2 NADH + 3 H(+) (RHEA:20641)
Cofactors recorded on its proteins: Zn(2+) (219), pyridoxal 5'-phosphate (1), Mn(2+) (1)
Pathways recorded on its proteins:
- Amino-acid biosynthesis; L-histidine biosynthesis; L-histidine from 5-phospho-alpha-D-ribose 1-diphosphate (233)

Swiss-Prot proteins (220 in 218 organisms):
- Acinetobacter baylyi (strain ATCC 33305 / BD413 / ADP1): hisD (Q6FEC8)
- Agrobacterium fabrum (strain C58 / ATCC 33970) (Agrobacterium tumefaciens (strain C58)): hisD (Q8UHX1)
- Aliivibrio fischeri (strain ATCC 700601 / ES114) (Vibrio fischeri): hisD (Q5E638)
- Aquifex aeolicus (strain VF5): hisD (O66976)
- Arabidopsis thaliana (Mouse-ear cress): HISN8 (Q9C5U8)
- Archaeoglobus fulgidus (strain ATCC 49558 / DSM 4304 / JCM 9628 / NBRC 100126 / VC-16): hisD (O30027)
- Aromatoleum aromaticum (strain DSM 19018 / LMG 30748 / EbN1) (Azoarcus sp. (strain EbN1)): hisD (Q5P790)
- Azospirillum brasilense: hisD (P18786)
- Bacillus anthracis: hisD (Q81T62)
- Bacillus cereus (strain ATCC 10987 / NRS 248): hisD (P62456)
- Bacillus cereus (strain ATCC 14579 / DSM 31 / CCUG 7414 / JCM 2152 / NBRC 15305 / NCIMB 9373 / NCTC 2599 / NRRL B-3711): hisD (Q81G06)
- Bacillus cereus (strain ZK / E33L): hisD (Q63DX2)
- Bacillus licheniformis (strain ATCC 14580 / DSM 13 / JCM 2505 / CCUG 7422 / NBRC 12200 / NCIMB 9375 / NCTC 10341 / NRRL NRS-1264 / Gibson 46): hisD (Q65EF9)
- Bacillus subtilis (strain 168): hisD (O34651)
- Bacillus thuringiensis subsp. konkukian (strain 97-27): hisD (Q6HLE7)
- Bacteroides fragilis (strain ATCC 25285 / DSM 2151 / CCUG 4856 / JCM 11019 / LMG 10263 / NCTC 9343 / Onslow / VPI 2553 / EN-2): hisD (Q5LAZ8)
- Bacteroides fragilis (strain YCH46): hisD (Q64RE7)
- Bacteroides thetaiotaomicron (strain ATCC 29148 / DSM 2079 / JCM 5827 / CCUG 10774 / NCTC 10582 / VPI-5482 / E50): hisD (Q8ABA9)
- Bifidobacterium longum (strain NCC 2705): hisD (Q8G4S9)
- Blochmanniella floridana: hisD (Q7VQX0)
- Blochmanniella pennsylvanica (strain BPEN): hisD (Q492K3)
- Bordetella bronchiseptica (strain ATCC BAA-588 / NCTC 13252 / RB50) (Alcaligenes bronchisepticus): hisD (Q7WDY4)
- Bordetella parapertussis (strain 12822 / ATCC BAA-587 / NCTC 13253): hisD (Q7W2Y4)
- Bordetella pertussis (strain Tohama I / ATCC BAA-589 / NCTC 13251): hisD (Q7VSZ1)
- Bradyrhizobium diazoefficiens (strain JCM 10833 / BCRC 13528 / IAM 13628 / NBRC 14792 / USDA 110): hisD (P59397)
- Brassica oleracea var. capitata (Cabbage): HDH (P24226)
- Brucella abortus (strain 2308): hisD (Q2YPB8)
- Brucella abortus biovar 1 (strain 9-941): hisD (Q57F99)
- Brucella melitensis biotype 1 (strain ATCC 23456 / CCUG 17765 / NCTC 10094 / 16M): hisD (Q8YF59)
- Brucella suis biovar 1 (strain 1330): hisD (Q8G2R2)
- Buchnera aphidicola subsp. Acyrthosiphon pisum (strain APS) (Acyrthosiphon pisum symbiotic bacterium): hisD (P57201)
- Buchnera aphidicola subsp. Baizongia pistaciae (strain Bp): hisD (P59398)
- Buchnera aphidicola subsp. Diuraphis noxia: hisD (Q9RQ88)
- Buchnera aphidicola subsp. Melaphis rhois: hisD (Q9RQ82)
- Buchnera aphidicola subsp. Schizaphis graminum (strain Sg): hisD (Q9ZHE6)
- Buchnera aphidicola subsp. Schlechtendalia chinensis: hisD (Q9RQ85)
- Burkholderia lata (strain ATCC 17760 / DSM 23089 / LMG 22485 / NCIMB 9086 / R18194 / 383): hisD (Q39K91)
- Burkholderia mallei (strain ATCC 23344): hisD (Q62GD9)
- Burkholderia multivorans (strain ATCC 17616 / 249): hisD (Q845V3)
- Burkholderia pseudomallei (strain 1710b): hisD (Q3JMZ6)
- Burkholderia pseudomallei (strain K96243): hisD (Q63Q86)
- Caldanaerobacter subterraneus subsp. tengcongensis (strain DSM 15242 / JCM 11007 / NBRC 100824 / MB4) (Thermoanaerobacter tengcongensis): hisD (Q8R882)
- Campylobacter jejuni (strain RM1221): hisD (Q5HSJ3)
- Campylobacter jejuni subsp. jejuni serotype O:2 (strain ATCC 700819 / NCTC 11168): hisD (Q9PM77)
- Candida albicans (Yeast): HIS4 (O74712)
- Carboxydothermus hydrogenoformans (strain ATCC BAA-161 / DSM 6008 / Z-2901): hisD (Q3AD53)
- Caulobacter vibrioides (strain ATCC 19089 / CIP 103742 / CB 15) (Caulobacter crescentus): hisD (Q9A5V1)
- Cereibacter sphaeroides (strain ATCC 17023 / DSM 158 / JCM 6121 / CCUG 31486 / LMG 2827 / NBRC 12203 / NCIMB 8253 / ATH 2.4.1.) (Rhodobacter sphaeroides): hisD (Q3J079)
- Chlorobaculum tepidum (strain ATCC 49652 / DSM 12025 / NBRC 103806 / TLS) (Chlorobium tepidum): hisD (Q8KEY6)
- Chlorobium chlorochromatii (strain CaD3): hisD (Q3AR25)
- Chlorobium luteolum (strain DSM 273 / BCRC 81028 / 2530) (Pelodictyon luteolum): hisD (Q3B5E3)
- Chromobacterium violaceum (strain ATCC 12472 / DSM 30191 / JCM 1249 / CCUG 213 / NBRC 12614 / NCIMB 9131 / NCTC 9757 / MK): hisD (Q7P0F6)
- Clostridium acetobutylicum (strain ATCC 824 / DSM 792 / JCM 1419 / IAM 19013 / LMG 5710 / NBRC 13948 / NRRL B-527 / VKM B-1787 / 2291 / W): hisD (Q97KI2)
- Colwellia psychrerythraea (strain 34H / ATCC BAA-681) (Vibrio psychroerythus): hisD (Q47XB8)
- Corynebacterium diphtheriae (strain ATCC 700971 / NCTC 13129 / Biotype gravis): hisD (P60858)
- Corynebacterium efficiens (strain DSM 44549 / YS-314 / AJ 12310 / JCM 11189 / NBRC 100395): hisD (Q8FNZ0)
- Corynebacterium glutamicum (strain ATCC 13032 / DSM 20300 / JCM 1318 / BCRC 11384 / CCUG 27702 / LMG 3730 / NBRC 12168 / NCIMB 10025 / NRRL B-2784 / 534): hisD (Q8NNT5)
- Corynebacterium jeikeium (strain K411): hisD (Q4JW59)
- Cupriavidus pinatubonensis (strain JMP 134 / LMG 1197) (Cupriavidus necator (strain JMP 134)): hisD (Q46WL2)
- Cutibacterium acnes (strain DSM 16379 / KPA171202) (Propionibacterium acnes): hisD (Q6A8L5)
- Dechloromonas aromatica (strain RCB): hisD (Q47AL5)
- Dehalococcoides mccartyi (strain ATCC BAA-2266 / KCTC 15142 / 195) (Dehalococcoides ethenogenes (strain 195)): hisD (Q3Z878)
- Dehalococcoides mccartyi (strain CBDB1): hisD (Q3ZXL7)
- Deinococcus radiodurans (strain ATCC 13939 / DSM 20539 / JCM 16871 / CCUG 27074 / LMG 4051 / NBRC 15346 / NCIMB 9279 / VKM B-1422 / R1): hisD (Q9RSI4)
- Desulfotalea psychrophila (strain LSv54 / DSM 12343): hisD (Q6ANR3)
- Escherichia coli (strain K12): hisD (P06988)
- Escherichia coli O157:H7: hisD (Q8X8T3)
- Escherichia coli O6:H1 (strain CFT073 / ATCC 700928 / UPEC): hisD (Q8FG52)
- Geobacillus kaustophilus (strain HTA426): hisD (Q5KVC6)
- Geobacter metallireducens (strain ATCC 53774 / DSM 7210 / GS-15): hisD (Q39YP7)
- Geobacter sulfurreducens (strain ATCC 51573 / DSM 12127 / PCA): hisD (P60859)
- Gloeobacter violaceus (strain ATCC 29082 / PCC 7421): hisD (Q7NL02)
- Gluconobacter oxydans (strain 621H) (Gluconobacter suboxydans): hisD (Q5FS83)
- Haemophilus influenzae (strain 86-028NP): hisD (Q4QN74)
- Haemophilus influenzae (strain ATCC 51907 / DSM 11121 / KW20 / Rd): hisD (P44001)
- Halalkalibacterium halodurans (strain ATCC BAA-125 / DSM 18197 / FERM 7344 / JCM 9153 / C-125) (Bacillus halodurans): hisD (Q9K6Z2)
- Haloarcula marismortui (strain ATCC 43049 / DSM 3752 / JCM 8966 / VKM B-1809) (Halobacterium marismortui): hisD (Q5V574)
- Halobacterium salinarum (strain ATCC 700922 / JCM 11081 / NRC-1) (Halobacterium halobium): hisD (Q9HPW5)
- Helicobacter hepaticus (strain ATCC 51449 / 3B1): hisD (Q7VFF5)
- Heliobacterium mobile (Heliobacillus mobilis): hisD (Q8GDP4)
- Hydrogenovibrio crunogenus (strain DSM 25203 / XCL-2) (Thiomicrospira crunogena): hisD (Q31GY9)
- Idiomarina loihiensis (strain ATCC BAA-735 / DSM 15497 / L2-TR): hisD (Q5QWP8)
- Kluyveromyces lactis (strain ATCC 8585 / CBS 2359 / DSM 70799 / NBRC 1267 / NRRL Y-1140 / WM37) (Yeast) (Candida sphaerica): HIS4 (O13471)
- Komagataella pastoris (Yeast) (Pichia pastoris): HIS4 (P45353)
- Lactiplantibacillus plantarum (strain ATCC BAA-793 / NCIMB 8826 / WCFS1) (Lactobacillus plantarum): hisD (P59399)
- Lactococcus lactis subsp. lactis (strain IL1403) (Streptococcus lactis): hisD (Q02136)
- Legionella pneumophila (strain Lens): hisD (Q5WX91)
- Legionella pneumophila (strain Paris): hisD (Q5X5W9)
- Legionella pneumophila subsp. pneumophila (strain Philadelphia 1 / ATCC 33152 / DSM 7513): hisD (Q5ZW87)
- Leifsonia xyli subsp. xyli (strain CTCB07): hisD (Q6AE76)
- Leptospira biflexa serovar Patoc (strain Patoc 1 / ATCC 23582 / Paris): hisD (B0SS41)
- Leptospira biflexa serovar Patoc (strain Patoc 1 / Ames): hisD (B0S9F2)
- Leptospira interrogans serogroup Icterohaemorrhagiae serovar Lai (strain 56601): hisD (Q8F393)
- Leptospira interrogans serogroup Icterohaemorrhagiae serovar copenhageni (strain Fiocruz L1-130): hisD (P62458)
- Listeria innocua serovar 6a (strain ATCC BAA-680 / CLIP 11262): hisD (Q92E84)
- Listeria monocytogenes serotype 4b (strain F2365): hisD (Q722Y3)
- Listeria monocytogenes serovar 1/2a (strain ATCC BAA-679 / EGD-e): hisD (Q8Y9G1)
- Mannheimia succiniciproducens (strain KCTC 0769BP / MBEL55E): hisD (Q65RB1)
- Mesorhizobium japonicum (strain LMG 29417 / CECT 9101 / MAFF 303099) (Mesorhizobium loti (strain MAFF 303099)): hisD (Q989E7)
- Methanocaldococcus jannaschii (strain ATCC 43067 / DSM 2661 / JAL-1 / JCM 10045 / NBRC 100440) (Methanococcus jannaschii): hisD (Q58851)
- Methanococcus maripaludis (strain DSM 14266 / JCM 13030 / NBRC 101832 / S2 / LL): hisD (P60862)
- Methanopyrus kandleri (strain AV19 / DSM 6324 / JCM 9639 / NBRC 100938): hisD (Q8TXG3)
- Methanosarcina acetivorans (strain ATCC 35395 / DSM 2834 / JCM 12185 / C2A): hisD (Q8TL41)
- Methanosarcina barkeri (strain Fusaro / DSM 804): hisD (Q465R4)
- Methanosarcina mazei (strain ATCC BAA-159 / DSM 3647 / Goe1 / Go1 / JCM 11833 / OCM 88) (Methanosarcina frisia): hisD (Q8PZR8)
- Methanothermobacter thermautotrophicus (strain ATCC 29096 / DSM 1053 / JCM 10044 / NBRC 100330 / Delta H) (Methanobacterium thermoautotrophicum): hisD (O26327)
- Methylococcus capsulatus (strain ATCC 33009 / NCIMB 11132 / Bath): hisD (Q606Q2)
- Moorella thermoacetica (strain ATCC 39073 / JCM 9320): hisD (Q2RGV8)
- Mycobacterium bovis (strain ATCC BAA-935 / AF2122/97): hisD (P63951)
- Mycobacterium leprae (strain TN): hisD (Q9CC57)
- Mycobacterium tuberculosis (strain ATCC 25618 / H37Rv): hisD (P9WNW9)
- Mycobacterium tuberculosis (strain CDC 1551 / Oshkosh): hisD (P9WNW8)
- Mycolicibacterium paratuberculosis (strain ATCC BAA-968 / K-10) (Mycobacterium paratuberculosis): hisD (P60860)
- Mycolicibacterium smegmatis (Mycobacterium smegmatis): hisD (P28736)
- Natronomonas pharaonis (strain ATCC 35678 / DSM 2160 / CIP 103997 / JCM 8858 / NBRC 14720 / NCIMB 2260 / Gabara) (Halobacterium pharaonis): hisD (Q3IQR5)
- Neisseria gonorrhoeae (strain ATCC 700825 / FA 1090): hisD (Q5F7D8)
- Neisseria meningitidis serogroup A / serotype 4A (strain DSM 15465 / Z2491): hisD (Q9JTH9)
- Neisseria meningitidis serogroup B (strain ATCC BAA-335 / MC58): hisD (Q9JYH8)
- Neurospora crassa (strain ATCC 24698 / 74-OR23-1A / CBS 708.71 / DSM 1257 / FGSC 987): his-3 (P07685)
- Nitratidesulfovibrio vulgaris (strain ATCC 29579 / DSM 644 / CCUG 34227 / NCIMB 8303 / VKM B-1760 / Hildenborough) (Desulfovibrio vulgaris): hisD (P62457)
- Nitrobacter winogradskyi (strain ATCC 25391 / DSM 10237 / CIP 104748 / NCIMB 11846 / Nb-255): hisD (Q3SW26)
- Nitrosococcus oceani (strain ATCC 19707 / BCRC 17464 / JCM 30415 / NCIMB 11848 / C-107): hisD (Q3J7H1)
- Nitrosomonas europaea (strain ATCC 19718 / CIP 103999 / KCTC 2705 / NBRC 14298): hisD (Q82W26)
- Nitrosospira multiformis (strain ATCC 25196 / NCIMB 11849 / C 71): hisD (Q2YAU5)
- Nocardia farcinica (strain IFM 10152): hisD (Q5YYQ0)
- Nostoc sp. (strain PCC 7120 / SAG 25.82 / UTEX 2576): hisD1 (Q8YSM8), hisD2 (Q8YWL4)
- Oceanobacillus iheyensis (strain DSM 14371 / CIP 107618 / JCM 11309 / KCTC 3954 / HTE831): hisD (Q8ESR8)
- Oleidesulfovibrio alaskensis (strain ATCC BAA-1058 / DSM 17464 / G20) (Desulfovibrio alaskensis): hisD (Q313T7)
- Oryza sativa subsp. japonica (Rice): HDH (Q5NAY4)
- Parasynechococcus marenigrum (strain WH8102): hisD (Q7U8K7)
- Pasteurella multocida (strain Pm70): hisD (Q9CLM4)
- Pectobacterium atrosepticum (strain SCRI 1043 / ATCC BAA-672) (Erwinia carotovora subsp. atroseptica): hisD (Q6D411)
- Pelagibacter ubique (strain HTCC1062): hisD (Q4FNE2)
- Photobacterium profundum (strain SS9): hisD (P62459)
- Photorhabdus laumondii subsp. laumondii (strain DSM 15139 / CIP 105565 / TT01) (Photorhabdus luminescens subsp. laumondii): hisCD (Q7N6I1)
- Picrophilus torridus (strain ATCC 700027 / DSM 9790 / JCM 10055 / NBRC 100828 / KAW 2/3): hisD (Q6KZD1)
- Prochlorococcus marinus (strain MIT 9312): hisD (Q318Q4)
- Prochlorococcus marinus (strain MIT 9313): hisD (Q7V5N9)
- Prochlorococcus marinus (strain NATL2A): hisD (Q46J19)
- Prochlorococcus marinus (strain SARG / CCMP1375 / SS120): hisD (Q7VA26)
- Prochlorococcus marinus subsp. pastoris (strain CCMP1986 / NIES-2087 / MED4): hisD (Q7V004)
- Pseudoalteromonas translucida (strain TAC 125): hisD (Q3ICF0)
- Pseudomonas aeruginosa (strain ATCC 15692 / DSM 22644 / CIP 104116 / JCM 14847 / LMG 12228 / 1C / PRS 101 / PAO1): hisD (Q9HVW9)
- Pseudomonas fluorescens (strain ATCC BAA-477 / NRRL B-23932 / Pf-5): hisD (Q4KI73)
- Pseudomonas fluorescens (strain Pf0-1): hisD (Q3KHZ2)
- Pseudomonas putida (strain ATCC 47054 / DSM 6125 / CFBP 8728 / NCIMB 11950 / KT2440): hisD (P59400)
- Pseudomonas savastanoi pv. phaseolicola (strain 1448A / Race 6) (Pseudomonas syringae pv. phaseolicola (strain 1448A / Race 6)): hisD (Q48EC9)
- Pseudomonas syringae pv. syringae (strain B728a): hisD (Q4ZNV9)
- Pseudomonas syringae pv. tomato (strain ATCC BAA-871 / DC3000): hisD (Q87WV5)
- Psychrobacter arcticus (strain DSM 17307 / VKM B-2377 / 273-4): hisD (Q4FQF8)
- Pyrobaculum aerophilum (strain ATCC 51768 / DSM 7523 / JCM 9630 / CIP 104966 / NBRC 100827 / IM2): hisD (Q8ZY17)
- Pyrococcus furiosus (strain ATCC 43587 / DSM 3638 / JCM 8422 / Vc1): hisD (O59626)
- Ralstonia nicotianae (strain ATCC BAA-1114 / GMI1000) (Ralstonia solanacearum): hisD (Q8XV79)
- Rhizobium meliloti (strain 1021) (Ensifer meliloti) (Sinorhizobium meliloti): hisD (Q92S26)
- Rhodopirellula baltica (strain DSM 10527 / NCIMB 13988 / SH1): hisD (Q7UX39)
- Rhodopseudomonas palustris (strain ATCC BAA-98 / CGA009): hisD (P60861)
- Rhodospirillum rubrum (strain ATCC 11170 / ATH 1.1.1 / DSM 467 / LMG 4362 / NCIMB 8255 / S1): hisD (Q2RQM7)
- Ruegeria pomeroyi (strain ATCC 700808 / DSM 15171 / DSS-3) (Silicibacter pomeroyi): hisD (Q5LL27)
- Saccharolobus solfataricus (strain ATCC 35092 / DSM 1617 / JCM 11322 / P2) (Sulfolobus solfataricus): hisD (O33775)
- Saccharomyces bayanus (Yeast) (Saccharomyces uvarum x Saccharomyces eubayanus): HIS4 (Q12670)
- Saccharomyces cerevisiae (strain ATCC 204508 / S288c) (Baker's yeast): HIS4 (P00815)
- Salmonella choleraesuis (strain SC-B67): hisD (Q57MS3)
- Salmonella enteritidis: hisD (Q8GKZ1)
- Salmonella paratyphi A (strain ATCC 9150 / SARB42): hisD (Q5PDP3)
- Salmonella typhi: hisD (Q8Z5K0)
- Salmonella typhimurium (strain LT2 / SGSC1412 / ATCC 700720): hisD (P10370)
- Schizosaccharomyces pombe (strain 972 / ATCC 24843) (Fission yeast): his2 (Q9P777)
- Shewanella oneidensis (strain ATCC 700550 / JCM 31522 / CIP 106686 / LMG 19005 / NCIMB 14063 / MR-1): hisD (Q8EFB1)
- Shigella boydii serotype 4 (strain Sb227): hisD (Q323J2)
- Shigella dysenteriae serotype 1 (strain Sd197): hisD (Q32EE9)
- Shigella flexneri: hisD (P59401)
- Shigella sonnei (strain Ss046): hisD (Q3Z0G5)
- Shouchella clausii (strain KSM-K16) (Alkalihalobacillus clausii): hisD (Q5WDH8)
- Staphylococcus aureus (strain COL): hisD (Q5HCL9)
- Staphylococcus aureus (strain MRSA252): hisD (Q6GDC6)
- Staphylococcus aureus (strain MSSA476): hisD (Q6G5Z7)
- Staphylococcus aureus (strain MW2): hisD (P63954)
- Staphylococcus aureus (strain Mu50 / ATCC 700699): hisD (P63952)
- Staphylococcus aureus (strain N315): hisD (P63953)
- Staphylococcus aureus (strain bovine RF122 / ET3-1): hisD (Q2YZB4)
- Staphylococcus epidermidis (strain ATCC 12228 / FDA PCI 1200): hisD (Q8CQ95)
- Staphylococcus epidermidis (strain ATCC 35984 / DSM 28319 / BCRC 17069 / CCUG 31568 / BM 3577 / RP62A): hisD (Q5HKN8)
- Staphylococcus saprophyticus subsp. saprophyticus (strain ATCC 15305 / DSM 20229 / NCIMB 8711 / NCTC 7292 / S-41): hisD (Q4A044)
- Streptococcus mutans serotype c (strain ATCC 700610 / UA159): hisD (Q8DTQ7)
- Streptomyces avermitilis (strain ATCC 31267 / DSM 46492 / JCM 5070 / NBRC 14893 / NCIMB 12804 / NRRL 8165 / MA-4680): hisD (Q82AA6)
- Streptomyces coelicolor (strain ATCC BAA-471 / A3(2) / M145): hisD (P16245)
- Sulfolobus acidocaldarius (strain ATCC 33909 / DSM 639 / JCM 8929 / NBRC 15157 / NCIMB 11770): hisD (Q4J8I8)
- Sulfurimonas denitrificans (strain ATCC 33889 / DSM 1251) (Thiomicrospira denitrificans (strain ATCC 33889 / DSM 1251)): hisD (Q30TA4)
- Sulfurisphaera tokodaii (strain DSM 16993 / JCM 10545 / NBRC 100140 / 7) (Sulfolobus tokodaii): hisD (Q970Y9)
- Symbiobacterium thermophilum (strain DSM 24528 / JCM 14929 / IAM 14863 / T): hisD (Q67KH6)
- Synechococcus sp. (strain ATCC 27144 / PCC 6301 / SAUG 1402/1) (Anacystis nidulans): hisD (Q5MZ26)
- Synechocystis sp. (strain ATCC 27184 / PCC 6803 / Kazusa): hisD (P73058)
- Syntrophotalea carbinolica (strain DSM 2380 / NBRC 103641 / GraBd1) (Pelobacter carbinolicus): hisD (Q3A133)
- Thermobifida fusca (strain YX): hisD (Q47QS9)
- Thermococcus kodakarensis (strain ATCC BAA-918 / JCM 12380 / KOD1) (Pyrococcus kodakaraensis (strain KOD1)): hisD (Q5JFR5)
- Thermosynechococcus vestitus (strain NIES-2133 / IAM M-273 / BP-1): hisD (Q8DGR2)
- Thermotoga maritima (strain ATCC 43589 / DSM 3109 / JCM 10099 / NBRC 100826 / MSB8): hisD (Q9X0D1)
- Thermus thermophilus (strain ATCC 27634 / DSM 579 / HB8): hisD (Q5SKC1)
- Thermus thermophilus (strain ATCC BAA-163 / DSM 7039 / HB27): hisD (P62460)
- Thiobacillus denitrificans (strain ATCC 25259 / T1): hisD (Q3SI67)
- Thiocapsa roseopersicina: hisD (Q9L6I1)
- Trichormus variabilis (strain ATCC 29413 / PCC 7937) (Anabaena variabilis): hisD1 (Q3MEV7), hisD2 (Q3M5D3)
- Vibrio cholerae serotype O1 (strain ATCC 39315 / El Tor Inaba N16961): hisD (Q9F854)
- Vibrio parahaemolyticus serotype O3:K6 (strain RIMD 2210633): hisD (Q87QL1)
- Vibrio vulnificus (strain CMCP6): hisD (Q8D8Q0)
- Vibrio vulnificus (strain YJ016): hisD (Q7MLS6)
- Wolinella succinogenes (strain ATCC 29543 / DSM 1740 / CCUG 13145 / JCM 31913 / LMG 7466 / NCTC 11488 / FDC 602W) (Vibrio succinogenes): hisD (Q7M8K9)
- Xanthomonas campestris pv. campestris (strain 8004): hisD (Q4UU40)
- Xanthomonas campestris pv. campestris (strain ATCC 33913 / DSM 3586 / NCPPB 528 / LMG 568 / P 25): hisD (Q8P9P2)
- Xanthomonas citri pv. citri (strain 306): hisD (Q8PLG9)
- Xanthomonas euvesicatoria pv. vesicatoria (strain 85-10) (Xanthomonas campestris pv. vesicatoria): hisD (Q3BUF7)
- Xanthomonas oryzae pv. oryzae (strain KACC10331 / KXO85): hisD (Q5H0L1)
- Xanthomonas oryzae pv. oryzae (strain MAFF 311018): hisD (Q2P3K3)
- Xylella fastidiosa (strain 9a5c): hisD (Q9PBC5)
- Xylella fastidiosa (strain Temecula1 / ATCC 700964): hisD (Q87C29)
- Yersinia pestis: hisD (Q8ZFX5)
- Yersinia pseudotuberculosis serotype I (strain IP32953): hisD (Q66C49)
- Zymomonas mobilis subsp. mobilis (strain ATCC 31821 / ZM4 / CP4): hisD (Q9RH05)
